MNXR204787: reaction in the MetaNetX namespace

Reaction: 10 NADH + 4 FADH2 + No description = (4Z,7Z,10Z,13Z,16Z,19Z)-docosahexaenoyl-CoA + 4 FAD + 10 CoA + 10 NAD(+) + 10 H2O
Not balanced or not checked.
Compounds:
- NADH (MNXM10; chebi:57945), C21H27N7O14P2, charge -2, SMILES NC(=O)C1=CN([C@@H]2O[C@H](COP(=O)([O-])OP(=O)([O-])OC[C@H]3O[C@@H](N4C=NC5=C4N=CN=C5N)[C@H](O)[C@@H]3O)[C@@H](O)[C@H]2O)C=CC1
- FADH2 (MNXM1105762; chebi:58307), C27H33N9O15P2, charge -2, SMILES CC1=CC2=C(C=C1C)N(C[C@H](O)[C@H](O)[C@H](O)COP(=O)([O-])OP(=O)([O-])OC[C@H]1O[C@@H](N3C=NC4=C3N=CN=C4N)[C@H](O)[C@@H]1O)C1=C(N2)C(=O)NC(=O)N1
- No description (MNXM1581076; vmhM:1accoa)
- (4Z,7Z,10Z,13Z,16Z,19Z)-docosahexaenoyl-CoA (MNXM1104405; chebi:74298), C43H62N7O17P3S, charge -4, SMILES CC/C=C\C/C=C\C/C=C\C/C=C\C/C=C\C/C=C\CCC(=O)SCCNC(=O)CCNC(=O)[C@H](O)C(C)(C)COP(=O)([O-])OP(=O)([O-])OC[C@H]1O[C@@H](N2C=NC3=C2N=CN=C3N)[C@H](O)[C@@H]1OP(=O)([O-])[O-]
- FAD (MNXM1364149; chebi:57692), C27H33N9O15P2, charge 0, SMILES CC1=CC2=C(C=C1C)N(C[C@H](O)[C@H](O)[C@H](O)COP(=O)(O)OP(=O)(O)OC[C@H]1O[C@@H](N3C=NC4=C3N=CN=C4N)[C@H](O)[C@@H]1O)C1=NC(=O)NC(=O)C1=N2
- CoA (MNXM727276; chebi:57287), C21H32N7O16P3S, charge -4, SMILES CC(C)(COP(=O)([O-])OP(=O)([O-])OC[C@H]1O[C@@H](N2C=NC3=C2N=CN=C3N)[C@H](O)[C@@H]1OP(=O)([O-])[O-])[C@@H](O)C(=O)NCCC(=O)NCCS
- NAD(+) (MNXM8; chebi:57540), C21H26N7O14P2, charge -1, SMILES NC(=O)C1=CC=C[N+]([C@@H]2O[C@H](COP(=O)([O-])OP(=O)([O-])OC[C@H]3O[C@@H](N4C=NC5=C4N=CN=C5N)[C@H](O)[C@@H]3O)[C@@H](O)[C@H]2O)=C1
- H2O (WATER; mnx:WATER), H2O, charge 0, SMILES [H]O[H]

The same reaction in each source database:
- VMH FAOXC226: 10 Water + 10 Nicotinamide adenine dinucleotide + 10 Coenzyme A + 4 Flavin adenine dinucleotide oxidized + cervonyl coenzyme A => 10 h + 10 Nicotinamide adenine dinucleotide - reduced + 1accoa + 4 Flavin adenine dinucleotide reduced
